Pathway figure: NAD+-dependent histone deacetylase (HDAC) activity in relation to gene transcription
Paper: The Critical Role of the Sirtuin Pathway in Aging and Alzheimer Disease: Mechanistic and Therapeutic Considerations. David J. Bonda, et al. Lancet Neurol. ;10(3):275-279. PMC3163839, F1

Caption: NAD+-dependent histone deacetylase (HDAC) activity in relation to gene transcription. DNA is typically inaccessible to transcription complexes as it is tightly wound around histone proteins. Once acetylated (usually by an acetylase enzyme that attaches an acetyl group to a lysine residue on the histone protein), the DNA becomes physically available for transcription, as noted in the figure by the larger gaps between the histones. NAD+-dependent HDAC enzymes (Sirt1 shown here) effectively reverse this process by catalytically removing acetyl groups from lysine residues, thereby tightening the DNA/histone complexes. These enzymes require NAD+ and an acetylated lysine as cofactors for activation. Therefore, the presence of NAD+ promotes enzyme activity, while the presence of the cleavage product of the deacetylation reaction, nicotinamide (NAM), inhibits it. In the case of protein activation, the NAD+-dependent HDAC acts by removing acetyl groups from lysine residues directly from the protein. This may activate or inhibit the protein, depending on the particular context (see ).
